# ADM
Type: protein
Organism: Homo sapiens
Identifier: P35318
Protein name: Pro-adrenomedullin

Curated causal relations that act on it:
1. CEBPB (CCAAT/enhancer-binding protein beta) increases the expression of ADM by transcriptional regulation.
  Evidence (PMID 9480831): These findings suggest that NF-IL6 and AP-2 sites in the promoter region are the functional elements in the transcriptional regulation of human AM gene in vascular endothelial cells.
2. DMTF1 (Cyclin-D-binding Myb-like transcription factor 1) increases the expression of ADM by transcriptional regulation (indirect).
  Evidence (PMID 19816943; Mus musculus, C-10 cell): Notably, amphiregulin (Areg), thrombospondin-1 (Tsp-1), JunB, Egr1, adrenomedullin (Adm), Bcl-3 and methyl-CpG binding domain protein 1 (Mbd1) were downregulated in the lungs from Dmp1-null mice while Gas1 and Ect2 genes were upregulated.
3. TFAP2A (Transcription factor AP-2-alpha) increases the expression of ADM by transcriptional regulation.
  Evidence (PMID 9480831): These findings suggest that NF-IL6 and AP-2 sites in the promoter region are the functional elements in the transcriptional regulation of human AM gene in vascular endothelial cells.